Organism: Homo sapiens
EC: 1.2.1.24
Copies in the complex: 4

Function:
Catalyzes one step in the degradation of the inhibitory neurotransmitter gamma-aminobutyric acid (GABA).

Reactions catalysed:
Succinic acid semialdehyde + NAD + Water <=> Succinic acid + NADH
Succinic acid semialdehyde + NAD + Water => Succinic acid + NADH + Hydrogen Ion

Enzyme or complex: Succinate-semialdehyde dehydrogenase, mitochondrial (ALDH5A1, UniProt P51649)